Scutellarin alleviates microglia‐mediated neuroinflammation and apoptosis after ischemic stroke through the PI3K/AKT/GSK3B signaling pathway
Scutellarin alleviates microglia‐mediated neuroinflammation and apoptosis after ischemic stroke through the PI3K/AKT/GSK3β signaling pathway. Zhaoda Duan, et al. J Cell Commun Signal. 2024 Jun;18(2):e12023. PMC11208122, F12

Schematic diagram illustrating the regulatory mechanism of scutellarin in microglia‐mediated neuroinflammation and apoptosis in IS. Scutellarin inhibited the NF‐κB pathway, pro‐apoptotic proteins Bax and caspase‐3, and inflammatory factors TNF‐α and IL‐1β in microglia after IS. It also promoted the activation of the PI3K/AKT/GSK3β pathway and anti‐apoptotic protein Bcl‐2. Conversely, the PI3K pathway inhibitor promoted the expression of the NF‐κB pathway, pro‐apoptotic proteins, and inflammatory factors while inhibiting the expression of the PI3K/AKT/GSK3β pathway and anti‐apoptotic protein Bcl‐2. These results suggest that scutellarin regulates activated microglia‐mediated neuroinflammation and apoptosis via the PI3K/AKT/GSK3β and NF‐κB pathways.

Candidate Homo sapiens genes, from OCR of the figure and alias matching: JAK1, PDK1, CD19, BAX
